A drug group

Class
* Cardiovascular agent
* DG01703  Cardiotonic
* DG01757  Amrinone type cardiotonic
* DG01507  Phosphodiesterase III inhibitor
* DG01757  Amrinone type cardiotonic

This drug group is Amrinone.
KEGG drug group DG00228

Members
* D00231  Inamrinone (USP); Amrinone (JAN/INN)
* D02084  Inamrinone ethylenelactate

Comment
* ATC code: C01CE01
